dimethylarsinous acid
Mus musculus, Comparative Toxicogenomics Database, MeSH C472511

Dimethylarsinous acid results in decreased expression of protein:
- Msx1, Myod1, Myog, Neurod1, Sox10 (PMID 26024302)

Dimethylarsinous acid affects the localization of protein:
- Myod1, Neurod1 (PMID 26024302)

Interactions in context:
- APOE protein affects the susceptibility to dimethylarsinous acid (PMID 28728140)
- AS3MT affects the susceptibility to dimethylarsinous acid (PMID 23376817)
- 3-Pyridinecarboxylic acid, 1,4-dihydro-2,6-dimethyl-5-nitro-4-(2-(trifluoromethyl)phenyl)-, Methyl ester inhibits the reaction [dimethylarsinous acid inhibits the reaction [Glucose results in increased secretion of INS1 protein]] (PMID 31332465)
- dimethylarsinous acid inhibits the reaction [3-Pyridinecarboxylic acid, 1,4-dihydro-2,6-dimethyl-5-nitro-4-(2-(trifluoromethyl)phenyl)-, Methyl ester promotes the reaction [Glucose results in increased secretion of INS1 protein]] (PMID 31332465)
- dimethylarsinous acid inhibits the reaction [Glucose results in increased secretion of INS1 protein] (PMID 31332465)
- dimethylarsinous acid inhibits the reaction [Potassium Chloride results in increased secretion of INS1 protein] (PMID 31332465)
- Tolbutamide inhibits the reaction [dimethylarsinous acid inhibits the reaction [Glucose results in increased secretion of INS1 protein]] (PMID 31332465)
- SOD1 protein results in increased susceptibility to dimethylarsinous acid (PMID 20740636)

Effects on cell and tissue processes:
- dimethylarsinous acid inhibits the reaction [[Glucose affects calcium ion import] which results in increased import of Calcium], in Islets of Langerhans, Cells, Cultured (PMID 31332465)
- dimethylarsinous acid inhibits the reaction [[Potassium Chloride affects calcium ion import] which results in increased import of Calcium], in Islets of Langerhans, Cells, Cultured (PMID 31332465)
- [[sodium arsenate results in increased abundance of Arsenic] which affects cellular response to arsenic-containing substance] which affects the abundance of dimethylarsinous acid, in Serum (PMID 37759824)
- dimethylarsinous acid results in decreased myoblast fate specification, in Embryo, Mammalian, Stem Cells, Cells, Cultured (PMID 26024302)
- dimethylarsinous acid results in decreased neural crest cell fate specification, in Embryo, Mammalian, Stem Cells, Cells, Cultured (PMID 26024302)
- [APOE protein affects the susceptibility to dimethylarsinous acid] which results in increased reactive oxygen species biosynthetic process, in Bone Marrow, Macrophages, Cells, Cultured (PMID 28728140)
- [APOE protein affects the susceptibility to dimethylarsinous acid] which results in increased reactive oxygen species biosynthetic process, in Aorta, Thoracic, Myocytes, Smooth Muscle, Cells, Cultured (PMID 28728140)
- AS3MT protein affects the reaction [[APOE protein affects the susceptibility to dimethylarsinous acid] which results in increased reactive oxygen species biosynthetic process], in Bone Marrow, Macrophages, Cells, Cultured (PMID 28728140)
